Curated lipid reactions of one [Clostridium] scindens enzyme (SwissLipids):

- H2O + choloyl-CoA => cholate + H+ + CoA [RHEA:14542]
- chenodeoxycholoyl-CoA + H2O => chenodeoxycholate + H+ + CoA [RHEA:31512]
- 1 deoxycholoyl-CoA + 1 cholate => 1 choloyl-CoA + 1 deoxycholate [RHEA:49437]
- 1 cholate + 1 lithocholyl-CoA => 1 choloyl-CoA + 1 lithocholate [RHEA:49433]
- 1 cholate + 1 allodeoxycholoyl-CoA => 1 choloyl-CoA + 1 allodeoxycholate [RHEA:53757]
- 1 deoxycholoyl-CoA + 1 allocholate => 1 deoxycholate + 1 allocholoyl-CoA [RHEA:53761]
- 1 allocholate + 1 lithocholyl-CoA => 1 lithocholate + 1 allocholoyl-CoA [RHEA:53765]
- 1 allodeoxycholoyl-CoA + 1 allocholate => 1 allodeoxycholate + 1 allocholoyl-CoA [RHEA:53769]
- 1 chenodeoxycholate + 1 lithocholyl-CoA => 1 lithocholate + 1 chenodeoxycholoyl-CoA [RHEA:53773]
- 1 lithocholyl-CoA + 1 beta-muricholate => 1 beta-muricholoyl-CoA + 1 lithocholate [RHEA:53781]
- 1 beta-muricholate + 1 deoxycholoyl-CoA => 1 deoxycholate + 1 beta-muricholoyl-CoA [RHEA:53785]
- 1 allodeoxycholoyl-CoA + 1 beta-muricholate => 1 allodeoxycholate + 1 beta-muricholoyl-CoA [RHEA:53789]
- 1 3alpha,7beta-dihydroxy-5beta-cholan-24-oate + 1 deoxycholoyl-CoA => 1 ursodeoxycholoyl-CoA + 1 deoxycholate [RHEA:53797]
- 1 3alpha,7beta-dihydroxy-5beta-cholan-24-oate + 1 lithocholyl-CoA => 1 ursodeoxycholoyl-CoA + 1 lithocholate [RHEA:53801]
- 1 3alpha,7beta-dihydroxy-5beta-cholan-24-oate + 1 allodeoxycholoyl-CoA => 1 allodeoxycholate + 1 ursodeoxycholoyl-CoA [RHEA:53805]

Together, these records describe baiF (Bile acid CoA-transferase BaiF, P19413), [Clostridium] scindens.